Reaction: O2 + D-Ribulose 1,5-bisphosphate <-> Glycerate 3-phosphate + 2-Phosphoglycolate (SABIO-RK)